Pathway figure: Stem cells and lung regeneration
Paper: Stem cells and lung regeneration. Kalpaj R. Parekh, et al. Am J Physiol Cell Physiol. 2020 Oct 1;319(4):C675-C693. PMC7654650, F2
Automatic matches of the figure's words to Homo sapiens gene names (unchecked): ASCL1, RGS13, KRT5, KRT8, ASCL3, FOXI1, CFTR, FOXN4, FOXJ1, STAT3, KRT4, KRT13, SCGB1A1

Caption: Illustration of basal stem cells and their putative differentiated progeny in the human lung. 1) Basal cells (BC) self-renew and are capable of giving rise to all cell types present on the surface airway epithelium through an intermediate BC precursor. 2) A subset of these BCs that display intracellular Notch commit to a secretory cell lineage while low-level c-myb expression in the same population will differentiate to preciliated and multiciliated cells (MCCs) subsequently. Other identified pathways that induce this lineage relationship include signal transducer and activator of transcription 3 (STAT3)/IL-6 or inhibitory miR-449. 3) club-like cells (CCs) share a common pathway with BCs when differentiating into MCCs but can also renew the MCCs through a goblet cell (GC) intermediate. Alveolar type II and bronchiolar cells are additional contributions from CCs. 4) If BCs are ablated, club-like cells (CCs) have been demonstrated to dedifferentiate to renew BCs. 5) BCs can also give rise to self-renewing neuroendocrine cells as well as brush cells and ionocytes. KRT, cytokeratin; ASCL1, achaete-scute homolog 1; CGRP, calcitonin gene-related peptide; FOX, forkhead box protein; CFTR, cystic fibrosis transmembrane conductance regulator; PGP9.5, protein gene product 9.5; RGS13, regulator of G protein signalling 13; SCGB1A1, secretoglobin family 1A member 1/club cell secretory protein/club cell 10 kDa protein secretory club cells; SP-C, surfactant protein C; MUC, mucin; TFCP2, transcription factor CP2; SSEA-1, stage specific embryonic antigen 1.
